A mathematical model (Homo sapiens)

Compartments: compartment (size 1) FMA:62970, GO:0005576

Species
- CRP: initial 2; UniProt P02741 CRP; InterPro IPR001759; Reactome REACT_27052.1
- PC: initial 0.0327796; CHEBI:18132; KEGG C00588
- PC/CRP: symbol PC_CRP; initial 0; CHEBI:18132; UniProt P02741 CRP
- C4: initial 770; Reactome REACT_26761.1; UniProt P0C0L4 C4A; UniProt P0C0L5 C4B
- C4a: initial 0; UniProt P0C0L4 C4A; UniProt P0C0L5 C4B; Reactome REACT_25991.1
- C4b: initial 0; UniProt P0C0L5 C4B; UniProt P0C0L4 C4A; Reactome REACT_26471.1
- C2: initial 310; UniProt P06681 C2; Reactome REACT_8260.1
- C1: initial 2470; Reactome REACT_8815.1
- PC/CRP/C1: symbol PC_CRP_C1; initial 0; CHEBI:18132; UniProt P02741 CRP; Reactome REACT_8815.1
- C2a: initial 0; Reactome REACT_8331.2
- C2b: initial 0; Reactome REACT_8600.2
- C4b/C2a: symbol C4b_C2a; initial 0; Reactome REACT_8331.2; Reactome REACT_26471.1
- C3: initial 4650; Reactome REACT_8213.1; UniProt P01024 C3
- C3a: initial 0; Reactome REACT_8086.1; UniProt P01024 C3
- C3b: initial 0; Reactome REACT_8621.1
- dC3b: initial 0; Reactome REACT_26114.1; GO:0009986
- MASP: initial 6.8; UniProt O00187 MASP2
- dC4b/C2a: symbol dC4b_C2a; initial 0; GO:0009986
- GlcNac: initial 0; CHEBI:506227; KEGG C00140
- GlcNac/LF: symbol GlcNac_LF; initial 0; CHEBI:506227; UniProt Q15485 FCN2
- LF: initial 20; UniProt Q15485 FCN2
- GlcNac/LF/MASP: symbol GlcNac_LF_MASP; initial 0; CHEBI:506227; UniProt Q15485 FCN2; UniProt O00187 MASP2
- PC/CRP/LF: symbol PC_CRP_LF; initial 0; CHEBI:18132; UniProt P02741 CRP; UniProt Q15485 FCN2
- PC/CRP/LF/MASP: symbol PC_CRP_LF_MASP; initial 0; CHEBI:18132; UniProt Q15485 FCN2; UniProt P02741 CRP; UniProt O00187 MASP2
- GlcNac/LF/CRP: symbol GlcNac_LF_CRP; initial 0; CHEBI:506227; UniProt Q15485 FCN2; UniProt P02741 CRP
- GlcNac/LF/CRP/C1: symbol GlcNac_LF_CRP_C1; initial 0; CHEBI:506227; UniProt P02741 CRP; UniProt Q15485 FCN2; Reactome REACT_8815.1
- C4BP: initial 260; UniProt P04003 C4BPA
- C4BP/PC/CRP: symbol C4BP_PC_CRP; initial 0; CHEBI:18132; UniProt P04003 C4BPA; UniProt P02741 CRP
- C4BP/GlcNac/LF/CRP: symbol C4BP_GlcNac_LF_CRP; initial 0; CHEBI:506227; UniProt P04003 C4BPA; UniProt Q15485 FCN2; UniProt P02741 CRP
- iC4b/C2a: symbol iC4b_C2a; initial 0; Reactome REACT_26471.1; Reactome REACT_8331.2
- C4BP/C4b: symbol C4BP_C4b; initial 0; UniProt P04003 C4BPA; Reactome REACT_26471.1
- C4b/C2a/C4BP: symbol C4b_C2a_C4BP; initial 0; Reactome REACT_26471.1; UniProt P04003 C4BPA; Reactome REACT_8331.2
- dC4b/C2a/C4BP: symbol dC4b_C2a_C4BP; initial 0; UniProt P04003 C4BPA; GO:0009986; Reactome REACT_8331.2; Reactome REACT_26471.1
- PC/CRP/LF/C1: symbol PC_CRP_LF_C1; initial 0; CHEBI:18132; UniProt P02741 CRP; UniProt Q15485 FCN2; Reactome REACT_8815.1
- C4BP/PC/CRP/LF: symbol C4BP_PC_CRP_LF; initial 0; CHEBI:18132; UniProt P04003 C4BPA; UniProt Q15485 FCN2; UniProt P02741 CRP
- GlcNac/LF/CRP/MASP: symbol GlcNac_LF_CRP_MASP; initial 0; CHEBI:506227; UniProt O00187 MASP2; UniProt Q15485 FCN2; UniProt P02741 CRP
- PC/CRP/LF/C1/MASP: symbol PC_CRP_LF_C1_MASP; initial 0; CHEBI:18132; UniProt O00187 MASP2; UniProt Q15485 FCN2; Reactome REACT_8815.1
- GlcNac/LF/C1/MASP: symbol GlcNac_LF_C1_MASP; initial 0; CHEBI:506227; UniProt O00187 MASP2; UniProt Q15485 FCN2; Reactome REACT_8815.1
- GlcNac/HF: symbol GlcNac_HF; initial 0; CHEBI:506227
- HF: initial 0
- GlcNac/HF/MASP: symbol GlcNac_HF_MASP; initial 0; CHEBI:506227; UniProt O00187 MASP2
- X: initial 0.0005

Reactions
1. a_01 (non-covalent binding): PC + CRP <=> PC/CRP
   rate = compartment * (ka01_1 * PC * CRP - ka01_2 * PC_CRP)
2. a_02 (non-covalent binding): PC/CRP + C1 <=> PC/CRP/C1
   rate = compartment * (ka02_1 * PC_CRP * C1 - ka02_2 * PC_CRP_C1)
3. a_03 (cleavage): C4 => C4a + C4b
   enzymatic catalyst: PC/CRP/C1
   rate = compartment * function_1(ka03_1, PC_CRP_C1, C4, ka03_2)
4. a_04 (cleavage): C2 => C2a + C2b
   enzymatic catalyst: PC/CRP/C1
   rate = compartment * function_1(ka04_1, PC_CRP_C1, C2, ka04_2)
5. c_01 (non-covalent binding): C4b + C2a <=> C4b/C2a
   rate = compartment * (kc01_1 * C4b * C2a - kc01_2 * C4b_C2a)
6. c_02 (non-covalent binding): C4b/C2a + C3 => C4b/C2a + C3a + C3b
   rate = compartment * kc02 * C4b_C2a * C3
7. c_03 (transport): C3b <=> dC3b
   rate = compartment * (kc03_1 * C3b - kc03_2 * dC3b)
8. c_04 (transport): C4b/C2a <=> dC4b/C2a
   rate = compartment * (kc04_1 * C4b_C2a - kc04_2 * dC4b_C2a)
9. d_01 (non-covalent binding): PC/CRP + LF <=> PC/CRP/LF
   rate = compartment * (kd01_1 * PC_CRP * LF - kd01_2 * PC_CRP_LF)
10. d_02 (non-covalent binding): PC/CRP/LF + MASP <=> PC/CRP/LF/MASP
   rate = compartment * (kd02_1 * PC_CRP_LF * MASP - kd02_2 * PC_CRP_LF_MASP)
11. d_03 (cleavage): C4 => C4a + C4b
   enzymatic catalyst: PC/CRP/LF/MASP
   rate = compartment * function_1(kd03_1, PC_CRP_LF_MASP, C4, kd03_2)
12. d_04 (cleavage): C2 => C2a + C2b
   enzymatic catalyst: PC/CRP/LF/MASP
   rate = compartment * function_1(kd04_1, PC_CRP_LF_MASP, C2, kd04_2)
13. b_01 (non-covalent binding): GlcNac + LF <=> GlcNac/LF
   rate = compartment * (kb01_1 * GlcNac * LF - kb01_2 * GlcNac_LF)
14. b_02 (non-covalent binding): GlcNac/LF + MASP <=> GlcNac/LF/MASP
   rate = compartment * (kb02_1 * GlcNac_LF * MASP - kb02_2 * GlcNac_LF_MASP)
15. b_03 (cleavage): C4 => C4a + C4b
   enzymatic catalyst: GlcNac/LF/MASP
   rate = compartment * function_1(kb03_1, GlcNac_LF_MASP, C4, kb03_2)
16. b_04 (cleavage): C2 => C2a + C2b
   enzymatic catalyst: GlcNac/LF/MASP
   rate = compartment * function_1(kb04_1, GlcNac_LF_MASP, C2, kb04_2)
17. e_01 (non-covalent binding): GlcNac/LF + CRP <=> GlcNac/LF/CRP
   rate = compartment * (ke01_1 * GlcNac_LF * CRP - ke01_2 * GlcNac_LF_CRP)
18. e_02 (non-covalent binding): GlcNac/LF/CRP + C1 <=> GlcNac/LF/CRP/C1
   rate = compartment * (ke02_1 * GlcNac_LF_CRP * C1 - ke02_2 * GlcNac_LF_CRP_C1)
19. e_03 (cleavage): C4 => C4a + C4b
   enzymatic catalyst: GlcNac/LF/CRP/C1
   rate = compartment * function_1(ke03_1, GlcNac_LF_CRP_C1, C4, ke03_2)
20. e_04 (cleavage): C2 => C2a + C2b
   enzymatic catalyst: GlcNac/LF/CRP/C1
   rate = compartment * function_1(ke04_1, GlcNac_LF_CRP_C1, C2, ke04_2)
21. f_01 (non-covalent binding): C4BP + PC/CRP <=> C4BP/PC/CRP
   rate = compartment * (kf01_1 * C4BP * PC_CRP - kf01_2 * C4BP_PC_CRP)
22. f_02 (non-covalent binding): C4BP + GlcNac/LF/CRP <=> C4BP/GlcNac/LF/CRP
   rate = compartment * (kf02_1 * C4BP * GlcNac_LF_CRP - kf02_2 * C4BP_GlcNac_LF_CRP)
23. f_03 (biochemical reaction): C4b/C2a + C4BP => iC4b/C2a + C4BP
   rate = compartment * kf03 * C4b_C2a * C4BP
24. f_04 (non-covalent binding): C4BP + C4b <=> C4BP/C4b
   rate = compartment * (kf04_1 * C4BP * C4b - kf04_2 * C4BP_C4b)
25. f_05 (dissociation): C4b/C2a + C4BP => C4b + C2a + C4BP
   rate = compartment * kf05 * C4b_C2a * C4BP
26. f_06 (non-covalent binding): C4b/C2a + C4BP <=> C4b/C2a/C4BP
   rate = compartment * (kf06_1 * C4b_C2a * C4BP - kf06_2 * C4b_C2a_C4BP)
27. f_07 (non-covalent binding): dC4b/C2a + C4BP <=> dC4b/C2a/C4BP
   rate = compartment * (kf07_1 * dC4b_C2a * C4BP - kf07_2 * dC4b_C2a_C4BP)
28. t_01 (transport): C4BP => (nothing)
   rate = compartment * k1_4 * C4BP
   with k1_4 (k1) = 0.000342266
29. t_02 (transport): C3b => (nothing)
   rate = compartment * k1_4 * C3b
   with k1_4 (k1) = 0.492901
30. t_03 (transport): C4b/C2a => (nothing)
   rate = compartment * k1_4 * C4b_C2a
   with k1_4 (k1) = 0.0470911
31. d_05 (non-covalent binding): PC/CRP/LF + C1 <=> PC/CRP/LF/C1
   rate = compartment * (kd05_1 * PC_CRP_LF * C1 - kd05_2 * PC_CRP_LF_C1)
32. d_06 (cleavage): C4 => C4a + C4b
   enzymatic catalyst: PC/CRP/LF/C1
   rate = compartment * function_1(kd06_1, PC_CRP_LF_C1, C4, kd06_2)
33. d_07 (cleavage): C2 => C2a + C2b
   enzymatic catalyst: PC/CRP/LF/C1
   rate = compartment * function_1(kd07_1, PC_CRP_LF_C1, C2, kd07_2)
34. t_04 (non-covalent binding): C4BP + PC/CRP/LF <=> C4BP/PC/CRP/LF
   rate = compartment * (k1_4 * C4BP * PC_CRP_LF - k2 * C4BP_PC_CRP_LF)
   with k1_4 (k1) = 0, k2 = 0
35. e_05 (non-covalent binding): GlcNac/LF/CRP + MASP <=> GlcNac/LF/CRP/MASP
   rate = compartment * (ke05_1 * GlcNac_LF_CRP * MASP - ke05_2 * GlcNac_LF_CRP_MASP)
36. e_06 (cleavage): C4 => C4a + C4b
   enzymatic catalyst: GlcNac/LF/CRP/MASP
   rate = compartment * function_1(ke06_1, GlcNac_LF_CRP_MASP, C4, ke06_2)
37. e_07 (cleavage): C2 => C2a + C2b
   enzymatic catalyst: GlcNac/LF/CRP/MASP
   rate = compartment * function_1(ke07_1, GlcNac_LF_CRP_MASP, C2, ke07_2)
38. d_08 (non-covalent binding): PC/CRP/LF/C1 + MASP <=> PC/CRP/LF/C1/MASP
   rate = compartment * (kd08_1 * PC_CRP_LF_C1 * MASP - kd08_2 * PC_CRP_LF_C1_MASP)
39. d_09 (non-covalent binding): PC/CRP/LF/MASP + C1 <=> PC/CRP/LF/C1/MASP
   rate = compartment * (kd09_1 * PC_CRP_LF_MASP * C1 - kd09_2 * PC_CRP_LF_C1_MASP)
40. d_10 (cleavage): C4 => C4a + C4b
   enzymatic catalyst: PC/CRP/LF/C1/MASP
   rate = compartment * function_1(kd10_1, PC_CRP_LF_C1_MASP, C4, kd10_2)
41. d_11 (cleavage): C2 => C2a + C2b
   enzymatic catalyst: PC/CRP/LF/C1/MASP
   rate = compartment * function_1(kd11_1, PC_CRP_LF_C1_MASP, C2, kd11_2)
42. g_01 (non-covalent binding): X + HF <=> GlcNac/HF
   rate = compartment * (kg01_1 * X * HF - kg01_2 * GlcNac_HF)
43. g_02 (non-covalent binding): GlcNac/HF + MASP <=> GlcNac/HF/MASP
   rate = compartment * (kg02_1 * GlcNac_HF * MASP - kg02_2 * GlcNac_HF_MASP)
44. g_03 (cleavage): C4 => C4a + C4b
   enzymatic catalyst: GlcNac/HF/MASP
   rate = compartment * function_1(kg03_1, GlcNac_HF_MASP, C4, kg03_2)
45. g_04 (cleavage): C2 => C2a + C2b
   enzymatic catalyst: GlcNac/HF/MASP
   rate = compartment * function_1(kg04_1, GlcNac_HF_MASP, C2, kg04_2)

Rules and equations
- mC3 = dC3b

Functions
- function_1(k, E, S, Km) = k * E * S / (Km + S)

Parameters
ka01_1 = 0.0275999; ka01_2 = 0.0109; ka02_1 = 0.00074; ka02_2 = 0.0011; ka03_1 = 2; ka04_1 = 10.5; kc01_1 = 0.645647; kc01_2 = 0.194551; kc02 = 0.000591153; kc03_1 = 0.414004; kc03_2 = 0.996476; kc04_1 = 0.977837
ka03_2 = 500; ka04_2 = 2500; kd02_2 = 0.1; kd02_1 = 0.0368011; kd03_1 = 66.3777; kd03_2 = 829.116; kb01_1 = 0.0910111; kb01_2 = 0.0508206; kb02_1 = 0.0368011; kb02_2 = 0.1; kb03_1 = 66.3777; kb03_2 = 829.116
kb04_1 = 1.1; kb04_2 = 2000; kc04_2 = 0.199162; kd01_1 = 7.07e-05; kd01_2 = 7.23e-05; kd04_1 = 1.1; kd04_2 = 2000; ke01_1 = 7.07e-05; ke01_2 = 0.0001; ke02_1 = 0.00074; ke02_2 = 0.0011; ke03_1 = 2
ke03_2 = 500; ke04_1 = 10.5; ke04_2 = 2500; kf01_1 = 0.969998; kf01_2 = 0.0690206; kf02_1 = 0.969998; kf02_2 = 0.0690206; kf03 = 0.0613537; kf04_2 = 0.983691; kf04_1 = 0.613416; kf05 = 0.980778; kf06_1 = 0.613416
kf06_2 = 0.983691; kf07_1 = 0.613416; kf07_2 = 0.983691; kd05_1 = 0.00074; kd05_2 = 0.0011; kd06_1 = 2; kd06_2 = 500; kd07_1 = 10.5; kd07_2 = 2500; ke05_1 = 0.0368011; ke05_2 = 0.1; ke06_1 = 66.3777
ke06_2 = 829.116; ke07_1 = 1.1; ke07_2 = 2000; kd08_1 = 0.0368011; kd08_2 = 0.1; kd09_1 = 0.00074; kd09_2 = 0.0011; kd10_1 = 71.1706; kd10_2 = 3796.23; kd11_1 = 38.9626; kd11_2 = 5972.31; kg01_1 = 0.0910111
kg01_2 = 0.0508206; kg02_1 = 0.0368011; kg02_2 = 0.1; kg03_1 = 66.3777; kg03_2 = 829.116; kg04_1 = 1.1; kg04_2 = 2000; kt01 = 0.000342266; kt02 = 0.492901; kt03 = 0.0470911; kt04_1 = 0; kt04_2 = 0

This is Liu2011_Complement_System (BioModels BIOMD0000000303).

Organism: Homo sapiens
Publication: PMID 21283780
Annotated as: KEGG hsa04610, Reactome REACT_6932.3, GO:0006956, GO:0006958, GO:0001867

This is the continuous deterministic (ODE) model of the complement system described in the article:
Computational and Experimental Study of the Regulatory Mechanisms of the Complement System.
Liu B, Zhang J, Tan PY, Hsu D, Blom AM, Leong B, Sethi S, Ho B, Ding JL and Thiagarajan PS. PLoS Comp. Bio. 2011 Jan. 7:1; doi:10.1371/journal.pcbi.1001059
Abstract:
The complement system is key to innate immunity and its activation is necessary for the clearance of bacteria and apoptotic cells. However, insufficient or excessive complement activation will lead to immune-related diseases. It is so far unknown how the complement activity is up- or down- regulated and what the associated pathophysiological mechanisms are. To quantitatively understand the modulatory mechanisms of the complement system, we built a computational model involving the enhancement and suppression mechanisms that regulate complement activity. Our model consists of a large system of Ordinary Differential Equations (ODEs) accompanied by a dynamic Bayesian network as a probabilistic approximation of the ODE dynamics. Applying Bayesian inference techniques, this approximation was used to perform parameter estimation and sensitivity analysis. Our combined computational and experimental study showed that the antimicrobial response is sensitive to changes in pH and calcium levels, which determines the strength of the crosstalk between CRP and L-ficolin. Our study also revealed differential regulatory effects of C4BP. While C4BP delays but does not decrease the classical complement activation, it attenuates but does not significantly delay the lectin pathway activation. We also found that the major inhibitory role of C4BP is to facilitate the decay of C3 convertase. In summary, the present work elucidates the regulatory mechanisms of the complement system and demonstrates how the bio-pathway machinery maintains the balance between activation and inhibition. The insights we have gained could contribute to the development of therapies targeting the complement system.
Comment:
Reproduction of figures in the article:
Figure 5: the effects of C4BP
Fig 5A: set initial concentrations PC=0.0327796, GlcNac=0, vary the initial concentration of C4BP from 2.6 to 2600 using parameter scan
Fig 5B: set initial concentrations PC=0, GlcNac=0.0327796, vary the initial concentration of C4BP from 2.6 to 2600 using parameter scan
Figure 6: knockout simulations
Set PC=0.0327796, GlcNac=0
Fig 6A: kf01=0, kf02=0
Fig 6B: kf04=0, kf06=0, kf07=0
Fig 6C: kf05=0
Fig 6D: kf03=0